Reaction: adenosine 3',5'-bisphosphate + ENTB-CPLX + Holo-Aryl-Carrier-Proteins = an apo-[2,3-dihydroxybenzoyl-carrier protein] + Apo-Aryl-Carrier-Proteins + CoA
Not balanced or not checked.
Compounds:
- adenosine 3',5'-bisphosphate (MNXM1103458; chebi:58343), C10H11N5O10P2, charge -4, SMILES NC1=NC=NC2=C1N=CN2[C@@H]1O[C@H](COP(=O)([O-])[O-])[C@@H](OP(=O)([O-])[O-])[C@H]1O
- ENTB-CPLX (MNXM511771; seedM:cpd26998)
- Holo-Aryl-Carrier-Proteins (MNXM527167; seedM:cpd27256), C14H26N3O8PS*2, charge 0, SMILES [*][NH2+][C@@H](COP(=O)([O-])OCC(C)(C)[C@@H](O)C(=O)NCCC(=O)NCCS)C([*])=O
- an apo-[2,3-dihydroxybenzoyl-carrier protein] (MNXM148907; metacycM:Apo-EntB), C3H5NO2*2, charge 0, SMILES [*]N[C@@H](CO)C([*])=O
- Apo-Aryl-Carrier-Proteins (MNXM491549; seedM:cpd22378), C3H6NO2*2, charge 1, SMILES [*][NH2+][C@@H](CO)C([*])=O
- CoA (MNXM727276; chebi:57287), C21H32N7O16P3S, charge -4, SMILES CC(C)(COP(=O)([O-])OP(=O)([O-])OC[C@H]1O[C@@H](N2C=NC3=C2N=CN=C3N)[C@H](O)[C@@H]1OP(=O)([O-])[O-])[C@@H](O)C(=O)NCCC(=O)NCCS

The same reaction in each source database:
- ModelSEED: CoA + APO-ENTB + Apo-Aryl-Carrier-Proteins = Adenosine 3-5-bisphosphate + ENTB-CPLX + Holo-Aryl-Carrier-Proteins

Names: ENTDB-RXN.c; ENTDB-RXN.p

Source identifiers: ModelSEED rxn19670, ModelSEED rxn19671
MetaNetX MNXR175428
